TSC22 domain family protein 3
KEGG ortholog K29054
Symbol: TSC22D3

Genes in model organisms
Homo sapiens (human): TSC22D3
